EC 1.14.14.19: steroid 17alpha-monooxygenase (BRENDA) (part 4 of 6)
Reaction: a C21-steroid + [reduced NADPH-hemoprotein reductase] + O2 = a 17alpha-hydroxy-C21-steroid + [oxidized NADPH-hemoprotein reductase] + H2O

Owen, C.P.; Shahid, I.; Lee, W.Y.; Ahmed, S. Synthesis and biochemical evaluation of a range of (4-substituted phenyl)sulfonate derivatives of 4-hydroxybenzyl imidazole-based compounds as potent inhibitors of 17alpha-hydroxylase/17,20-lyase (P45017alpha) derived from rat testicular microsomes (2010), Bioorg. Med. Chem. Lett., 20, 5345-5348.
Organisms: Rattus norvegicus
IC50: 0.00013 mM for 4-(1H-imidazol-1-ylmethyl)phenyl 4-pentylbenzenesulfonate (IC50 against 17alpha-hydroxylase activity, pH and temperature not specified in the publication); 0.00013 mM for 4-(1H-imidazol-1-ylmethyl)phenyl 4-pentylbenzenesulfonate (inhibition of 17,20-lyase activity, pH not specified in the publication, temperature not specified in the publication); 0.00016 mM for 4-(1H-imidazol-1-ylmethyl)phenyl 4-pentylbenzenesulfonate (IC50 against 17,20-lyase activity, pH and temperature not specified in the publication); 0.00016 mM for 4-(1H-imidazol-1-ylmethyl)phenyl 4-pentylbenzenesulfonate (inhibition of 17alpha-hydroxylase activity, pH not specified in the publication, temperature not specified in the publication); 0.000164 mM for 4-iodobenzyl imidazole (IC50 against 17,20-lyase activity, pH and temperature not specified in the publication); 0.000164 mM for 1-(4-iodobenzyl)-1H-imidazole (inhibition of 17alpha-hydroxylase activity, pH not specified in the publication, temperature not specified in the publication); 0.0002 mM for 4-(1H-imidazol-1-ylmethyl)phenyl 4-fluorobenzenesulfonate (IC50 against 17alpha-hydroxylase activity, pH and temperature not specified in the publication); 0.0002 mM for 4-(1H-imidazol-1-ylmethyl)phenyl 4-fluorobenzenesulfonate (inhibition of 17,20-lyase activity, pH not specified in the publication, temperature not specified in the publication); 0.000206 mM for ketoconazole (IC50 against 17,20-lyase activity, pH and temperature not specified in the publication); 0.000206 mM for 1-[4-(4-[[2-(2,4-dichlorophenyl)-2-(1H-imidazol-1-ylmethyl)-1,3-dioxolan-4-yl]methoxy]phenyl)piperazin-1-yl]ethanone (inhibition of 17alpha-hydroxylase activity, pH not specified in the publication, temperature not specified in the publication); 0.00073 mM for 4-iodobenzyl imidazole (IC50 against 17alpha-hydroxylase activity, pH and temperature not specified in the publication); 0.00104 mM for 4-(1H-imidazol-1-ylmethyl)phenyl 4-(trifluoromethyl)benzenesulfonate (IC50 against 17alpha-hydroxylase activity, pH and temperature not specified in the publication); 0.00104 mM for 4-(1H-imidazol-1-ylmethyl)phenyl 4-(trifluoromethyl)benzenesulfonate (inhibition of 17,20-lyase activity, pH not specified in the publication, temperature not specified in the publication); 0.00121 mM for 4-(1H-imidazol-1-ylmethyl)phenyl 4-propylbenzenesulfonate (IC50 against 17alpha-hydroxylase activity, pH and temperature not specified in the publication); 0.00121 mM for 4-(1H-imidazol-1-ylmethyl)phenyl 4-propylbenzenesulfonate (inhibition of 17,20-lyase activity, pH not specified in the publication, temperature not specified in the publication); 0.00147 mM for 4-hydroxybenzyl imidazole (IC50 against 17,20-lyase activity, pH and temperature not specified in the publication); 0.00147 mM for 4-(1H-imidazol-1-ylmethyl)phenol (inhibition of 17alpha-hydroxylase activity, pH not specified in the publication, temperature not specified in the publication); 0.002496 mM for 4-hydroxybenzyl imidazole (IC50 against 17alpha-hydroxylase activity, pH and temperature not specified in the publication); 0.0025 mM for 4-(1H-imidazol-1-ylmethyl)phenol (inhibition of 17,20-lyase activity, pH not specified in the publication, temperature not specified in the publication); 0.00266 mM for ketoconazole (IC50 against 17alpha-hydroxylase activity, pH and temperature not specified in the publication); 0.00266 mM for 1-[4-(4-[[2-(2,4-dichlorophenyl)-2-(1H-imidazol-1-ylmethyl)-1,3-dioxolan-4-yl]methoxy]phenyl)piperazin-1-yl]ethanone (inhibition of 17,20-lyase activity, pH not specified in the publication, temperature not specified in the publication); 0.003 mM for benzyl imidazole (IC50 above 0.003 mM against 17,20-lyase activity, pH and temperature not specified in the publication); 0.003 mM for benzyl imidazole (IC50 above 0.003 mM against 17alpha-hydroxylase activity, pH and temperature not specified in the publication); 0.003 mM for 1-benzyl-1H-imidazole (inhibition of 17,20-lyase activity, pH not specified in the publication, temperature not specified in the publication)
IC50: 0.003 mM for 1-benzyl-1H-imidazole (inhibition of 17alpha-hydroxylase activity, pH not specified in the publication, temperature not specified in the publication); 0.0076 mM for 1-(4-iodobenzyl)-1H-imidazole (inhibition of 17,20-lyase activity, pH not specified in the publication, temperature not specified in the publication)
Localisation: microsome
Source tissue: testis
Names used: 17alpha-hydroxylase/17,20-lyase; P45017alpha

Kaku, T.; Matsunaga, N.; Ojida, A.; Tanaka, T.; Hara, T.; Yamaoka, M.; Kusaka, M.; Tasaka, A. 17,20-lyase inhibitors. Part 4: design, synthesis and structure-activity relationships of naphthylmethylimidazole derivatives as novel 17,20-lyase inhibitors (2011), Bioorg. Med. Chem., 19, 1751-1770.
Organisms: Homo sapiens, Rattus norvegicus
Substrates and products: 17alpha-hydroxyprogesterone + AH2 + O2 -> ? [Homo sapiens, Rattus norvegicus]
Cofactors: cytochrome b5 [Homo sapiens, Rattus norvegicus]
Inhibitors (-): (+)-7-[1-hydroxy-1-(1H-imidazol-4-yl)-2-methylpropyl]-1,2-dihydro-3H-benzo[e]isoindol-3-one [Homo sapiens, Rattus norvegicus]; (+)-7-[1-hydroxy-1-(1H-imidazol-4-yl)-2-methylpropyl]-2-methyl-1,2-dihydro-3H-benzo[e]isoindol-3-one [Homo sapiens, Rattus norvegicus]; (-)-7-[1-hydroxy-1-(1H-imidazol-4-yl)-2-methylpropyl]-1,2-dihydro-3H-benzo[e]isoindol-3-one [Homo sapiens, Rattus norvegicus]; (-)-7-[1-hydroxy-1-(1H-imidazol-4-yl)-2-methylpropyl]-2-methyl-1,2-dihydro-3H-benzo[e]isoindol-3-one [Homo sapiens, Rattus norvegicus]; (1S)-1-(1H-imidazol-4-yl)-1-(6-methoxynaphthalen-2-yl)-2-methylpropan-1-ol [Rattus norvegicus]; 1-chloro-6-[1-hydroxy-1-(1H-imidazol-4-yl)-2-methylpropyl]-N-methyl-2-naphthamide [Homo sapiens, Rattus norvegicus]; 1-[6-[1-hydroxy-1-(1H-imidazol-4-yl)-2-methylpropyl]-2-naphthyl]-1-ethanone [Homo sapiens, Rattus norvegicus]; 6-[1-hydroxy-1-(1H-imidazol-4-yl)-2-methylpropyl]-2,3-dihydro-1H-benzo[f]isoindol-1-one [Homo sapiens, Rattus norvegicus]; 6-[1-hydroxy-1-(1H-imidazol-4-yl)-2-methylpropyl]-2-methyl-2,3-dihydro-1H-benzo[f]isoindol-1-one [Homo sapiens, Rattus norvegicus]; 6-[1-hydroxy-1-(1H-imidazol-4-yl)-2-methylpropyl]-2-naphthamide [Homo sapiens, Rattus norvegicus]; 6-[1-hydroxy-1-(1H-imidazol-4-yl)-2-methylpropyl]-N,1-dimethyl-2-naphthamide [Homo sapiens, Rattus norvegicus]; 6-[1-hydroxy-1-(1H-imidazol-4-yl)-2-methylpropyl]-N,3-dimethyl-2-naphthamide [Homo sapiens, Rattus norvegicus]; 6-[1-hydroxy-1-(1H-imidazol-4-yl)-2-methylpropyl]-N-isopropyl-2-naphthamide [Homo sapiens, Rattus norvegicus]; 6-[1-hydroxy-1-(1H-imidazol-4-yl)-2-methylpropyl]-N-methyl-2-naphthamide [Homo sapiens, Rattus norvegicus]; 6-[1-hydroxy-1-(1H-imidazol-4-yl)-2-methylpropyl]-N-propyl-2-naphthamide [Homo sapiens, Rattus norvegicus]; 7-[1-hydroxy-1-(1H-imidazol-4-yl)-2-methylpropyl]-1,2-dihydro-3H-benzo[e]isoindol-3-one [Homo sapiens, Rattus norvegicus]; 7-[1-hydroxy-1-(1H-imidazol-4-yl)-2-methylpropyl]-2-methyl-1,2-dihydro-3H-benzo[e]isoindol-3-one [Homo sapiens, Rattus norvegicus]; abiraterone acetate [Homo sapiens, Rattus norvegicus]; methyl 6-[1-hydroxy-1-(1H-imidazol-4-yl)-2-methylpropyl]-2-naphthoate [Homo sapiens, Rattus norvegicus]; N'-[6-[1-hydroxy-1-(1H-imidazol-4-yl)-2-methylpropyl]-2-naphthyl]-N-methylurea [Homo sapiens, Rattus norvegicus]; N-ethyl-6-[1-hydroxy-1-(1H-imidazol-4-yl)-2-methylpropyl]-2-naphthamide [Homo sapiens, Rattus norvegicus]; N-[4'-[(1S)-1-hydroxy-1-(1H-imidazol-4-yl)-2-methylpropyl]biphenyl-3-yl]acetamide [Rattus norvegicus]; N-[6-[1-hydroxy-1-(1H-imidazol-4-yl)-2-methylpropyl]-2-naphthyl]acetamide [Homo sapiens, Rattus norvegicus]; YM-116 [Homo sapiens, Rattus norvegicus]
IC50: 0.000006 mM for 6-[1-hydroxy-1-(1H-imidazol-4-yl)-2-methylpropyl]-N-methyl-2-naphthamide (in 75 mM phosphate buffer (pH 7.4), at 37°C) [Rattus norvegicus]; 0.00001 mM for 6-[1-hydroxy-1-(1H-imidazol-4-yl)-2-methylpropyl]-2-naphthamide (IC50 above 0.00001 mM, in 75 mM phosphate buffer (pH 7.4), at 37°C) [Rattus norvegicus]; 0.00001 mM for 7-[1-hydroxy-1-(1H-imidazol-4-yl)-2-methylpropyl]-1,2-dihydro-3H-benzo[e]isoindol-3-one (IC50 above 0.00001 mM, in 75 mM phosphate buffer (pH 7.4), at 37°C) [Rattus norvegicus]; 0.00001 mM for (-)-7-[1-hydroxy-1-(1H-imidazol-4-yl)-2-methylpropyl]-1,2-dihydro-3H-benzo[e]isoindol-3-one (IC50 above 0.00001 mM, in 75 mM phosphate buffer (pH 7.4), at 37°C) [Rattus norvegicus]; 0.00001 mM for (-)-7-[1-hydroxy-1-(1H-imidazol-4-yl)-2-methylpropyl]-2-methyl-1,2-dihydro-3H-benzo[e]isoindol-3-one (IC50 above 0.00001 mM, in 75 mM phosphate buffer (pH 7.4), at 37°C) [Rattus norvegicus]; 0.000011 mM for N'-[6-[1-hydroxy-1-(1H-imidazol-4-yl)-2-methylpropyl]-2-naphthyl]-N-methylurea (in 75 mM phosphate buffer (pH 7.4), at 37°C) [Rattus norvegicus]; 0.000011 mM for N-ethyl-6-[1-hydroxy-1-(1H-imidazol-4-yl)-2-methylpropyl]-2-naphthamide (in 75 mM phosphate buffer (pH 7.4), at 37°C) [Rattus norvegicus]; 0.000012 mM for 6-[1-hydroxy-1-(1H-imidazol-4-yl)-2-methylpropyl]-N-isopropyl-2-naphthamide (in 75 mM phosphate buffer (pH 7.4), at 37°C) [Rattus norvegicus]; 0.000012 mM for 6-[1-hydroxy-1-(1H-imidazol-4-yl)-2-methylpropyl]-N,3-dimethyl-2-naphthamide (in 75 mM phosphate buffer (pH 7.4), at 37°C) [Rattus norvegicus]; 0.000013 mM for 6-[1-hydroxy-1-(1H-imidazol-4-yl)-2-methylpropyl]-N-propyl-2-naphthamide (in 75 mM phosphate buffer (pH 7.4), at 37°C) [Rattus norvegicus]; 0.000014 mM for 1-[6-[1-hydroxy-1-(1H-imidazol-4-yl)-2-methylpropyl]-2-naphthyl]-1-ethanone (in 75 mM phosphate buffer (pH 7.4), at 37°C) [Rattus norvegicus]; 0.000015 mM for 7-[1-hydroxy-1-(1H-imidazol-4-yl)-2-methylpropyl]-2-methyl-1,2-dihydro-3H-benzo[e]isoindol-3-one (in 75 mM phosphate buffer (pH 7.4), at 37°C) [Rattus norvegicus]; 0.000015 mM for (-)-7-[1-hydroxy-1-(1H-imidazol-4-yl)-2-methylpropyl]-1,2-dihydro-3H-benzo[e]isoindol-3-one (in 75 mM phosphate buffer (pH 7.4), at 37°C) [Homo sapiens]; 0.000016 mM for 6-[1-hydroxy-1-(1H-imidazol-4-yl)-2-methylpropyl]-N-methyl-2-naphthamide (in 75 mM phosphate buffer (pH 7.4), at 37°C) [Homo sapiens]; 0.000018 mM for 7-[1-hydroxy-1-(1H-imidazol-4-yl)-2-methylpropyl]-1,2-dihydro-3H-benzo[e]isoindol-3-one (in 75 mM phosphate buffer (pH 7.4), at 37°C) [Homo sapiens]; 0.000019 mM for 6-[1-hydroxy-1-(1H-imidazol-4-yl)-2-methylpropyl]-2-methyl-2,3-dihydro-1H-benzo[f]isoindol-1-one (in 75 mM phosphate buffer (pH 7.4), at 37°C) [Homo sapiens]; 0.000019 mM for (-)-7-[1-hydroxy-1-(1H-imidazol-4-yl)-2-methylpropyl]-2-methyl-1,2-dihydro-3H-benzo[e]isoindol-3-one (in 75 mM phosphate buffer (pH 7.4), at 37°C) [Homo sapiens]; 0.000021 mM for (1S)-1-(1H-imidazol-4-yl)-1-(6-methoxynaphthalen-2-yl)-2-methylpropan-1-ol (in 75 mM phosphate buffer (pH 7.4), at 37°C) [Rattus norvegicus]; 0.000022 mM for 7-[1-hydroxy-1-(1H-imidazol-4-yl)-2-methylpropyl]-2-methyl-1,2-dihydro-3H-benzo[e]isoindol-3-one (in 75 mM phosphate buffer (pH 7.4), at 37°C) [Homo sapiens]; 0.000024 mM for methyl 6-[1-hydroxy-1-(1H-imidazol-4-yl)-2-methylpropyl]-2-naphthoate (in 75 mM phosphate buffer (pH 7.4), at 37°C) [Homo sapiens]; 0.000028 mM for 1-[6-[1-hydroxy-1-(1H-imidazol-4-yl)-2-methylpropyl]-2-naphthyl]-1-ethanone (in 75 mM phosphate buffer (pH 7.4), at 37°C) [Homo sapiens]; 0.000028 mM for (1S)-1-(1H-imidazol-4-yl)-1-(6-methoxynaphthalen-2-yl)-2-methylpropan-1-ol (in 75 mM phosphate buffer (pH 7.4), at 37°C) [Rattus norvegicus]; 0.000029 mM for N-[6-[1-hydroxy-1-(1H-imidazol-4-yl)-2-methylpropyl]-2-naphthyl]acetamide (in 75 mM phosphate buffer (pH 7.4), at 37°C) [Rattus norvegicus]; 0.00003 mM for 6-[1-hydroxy-1-(1H-imidazol-4-yl)-2-methylpropyl]-2-naphthamide (in 75 mM phosphate buffer (pH 7.4), at 37°C) [Homo sapiens]; 0.000036 mM for N'-[6-[1-hydroxy-1-(1H-imidazol-4-yl)-2-methylpropyl]-2-naphthyl]-N-methylurea (in 75 mM phosphate buffer (pH 7.4), at 37°C) [Homo sapiens]
IC50: 0.000036 mM for 6-[1-hydroxy-1-(1H-imidazol-4-yl)-2-methylpropyl]-2,3-dihydro-1H-benzo[f]isoindol-1-one (in 75 mM phosphate buffer (pH 7.4), at 37°C) [Homo sapiens]; 0.000038 mM for 6-[1-hydroxy-1-(1H-imidazol-4-yl)-2-methylpropyl]-N-propyl-2-naphthamide (in 75 mM phosphate buffer (pH 7.4), at 37°C) [Homo sapiens]; 0.000039 mM for N-[6-[1-hydroxy-1-(1H-imidazol-4-yl)-2-methylpropyl]-2-naphthyl]acetamide (in 75 mM phosphate buffer (pH 7.4), at 37°C) [Homo sapiens]; 0.000039 mM for 6-[1-hydroxy-1-(1H-imidazol-4-yl)-2-methylpropyl]-N,3-dimethyl-2-naphthamide (in 75 mM phosphate buffer (pH 7.4), at 37°C) [Homo sapiens]; 0.000042 mM for 6-[1-hydroxy-1-(1H-imidazol-4-yl)-2-methylpropyl]-2,3-dihydro-1H-benzo[f]isoindol-1-one (in 75 mM phosphate buffer (pH 7.4), at 37°C) [Rattus norvegicus]; 0.000043 mM for methyl 6-[1-hydroxy-1-(1H-imidazol-4-yl)-2-methylpropyl]-2-naphthoate (in 75 mM phosphate buffer (pH 7.4), at 37°C) [Rattus norvegicus]; 0.000046 mM for N-ethyl-6-[1-hydroxy-1-(1H-imidazol-4-yl)-2-methylpropyl]-2-naphthamide (in 75 mM phosphate buffer (pH 7.4), at 37°C) [Homo sapiens]; 0.00006 mM for (+)-7-[1-hydroxy-1-(1H-imidazol-4-yl)-2-methylpropyl]-1,2-dihydro-3H-benzo[e]isoindol-3-one (in 75 mM phosphate buffer (pH 7.4), at 37°C) [Homo sapiens]; 0.00007 mM for 6-[1-hydroxy-1-(1H-imidazol-4-yl)-2-methylpropyl]-2-methyl-2,3-dihydro-1H-benzo[f]isoindol-1-one (in 75 mM phosphate buffer (pH 7.4), at 37°C) [Rattus norvegicus]; 0.000075 mM for 6-[1-hydroxy-1-(1H-imidazol-4-yl)-2-methylpropyl]-N-isopropyl-2-naphthamide (in 75 mM phosphate buffer (pH 7.4), at 37°C) [Homo sapiens]; 0.000091 mM for 1-chloro-6-[1-hydroxy-1-(1H-imidazol-4-yl)-2-methylpropyl]-N-methyl-2-naphthamide (in 75 mM phosphate buffer (pH 7.4), at 37°C) [Rattus norvegicus]; 0.00011 mM for (+)-7-[1-hydroxy-1-(1H-imidazol-4-yl)-2-methylpropyl]-2-methyl-1,2-dihydro-3H-benzo[e]isoindol-3-one (in 75 mM phosphate buffer (pH 7.4), at 37°C) [Rattus norvegicus]; 0.00016 mM for 6-[1-hydroxy-1-(1H-imidazol-4-yl)-2-methylpropyl]-N,1-dimethyl-2-naphthamide (in 75 mM phosphate buffer (pH 7.4), at 37°C) [Homo sapiens]; 0.00018 mM for (+)-7-[1-hydroxy-1-(1H-imidazol-4-yl)-2-methylpropyl]-1,2-dihydro-3H-benzo[e]isoindol-3-one (in 75 mM phosphate buffer (pH 7.4), at 37°C) [Rattus norvegicus]; 0.0002 mM for 1-chloro-6-[1-hydroxy-1-(1H-imidazol-4-yl)-2-methylpropyl]-N-methyl-2-naphthamide (in 75 mM phosphate buffer (pH 7.4), at 37°C) [Homo sapiens]; 0.0002 mM for 6-[1-hydroxy-1-(1H-imidazol-4-yl)-2-methylpropyl]-N,1-dimethyl-2-naphthamide (in 75 mM phosphate buffer (pH 7.4), at 37°C) [Rattus norvegicus]; 0.00027 mM for (+)-7-[1-hydroxy-1-(1H-imidazol-4-yl)-2-methylpropyl]-2-methyl-1,2-dihydro-3H-benzo[e]isoindol-3-one (in 75 mM phosphate buffer (pH 7.4), at 37°C) [Homo sapiens]
Localisation: microsome [Rattus norvegicus]
Source tissue: testis [Rattus norvegicus]
Names used: 17,20-lyase [Homo sapiens, Rattus norvegicus]

Kaku, T.; Tsujimoto, S.; Matsunaga, N.; Tanaka, T.; Hara, T.; Yamaoka, M.; Kusaka, M.; Tasaka, A. 17,20-Lyase inhibitors. Part 3: Design, synthesis, and structure-activity relationships of biphenylylmethylimidazole derivatives as novel 17,20-lyase inhibitors (2011), Bioorg. Med. Chem., 19, 2428-2442.
Organisms: Homo sapiens, Rattus norvegicus
Substrates and products: 17alpha-hydroxyprogesterone + AH2 + O2 -> ? [Homo sapiens, Rattus norvegicus]
Cofactors: cytochrome b5 [Homo sapiens, Rattus norvegicus]
Inhibitors (-): (+)-N-[4'-[1-hydroxy-1-(1H-imidazol-4-yl)-2-methylpropyl][1,1'-biphenyl]-3-yl]acetamide [Homo sapiens, Rattus norvegicus]; (+)-N-[4'-[1-hydroxy-1-(1H-imidazol-4-yl)propyl][1,1'-biphenyl]-3-yl]acetamide [Homo sapiens, Rattus norvegicus]; (+)-N-[6-(4-[1-hydroxy-1-(1H-imidazol-4-yl)-2-methylpropyl]phenyl)-2-pyridyl]acetamide [Homo sapiens, Rattus norvegicus]; (-)-N-[4'-[1-hydroxy-1-(1H-imidazol-4-yl)-2-methylpropyl][1,1'-biphenyl]-3-yl]acetamide [Homo sapiens, Rattus norvegicus]; (-)-N-[4'-[1-hydroxy-1-(1H-imidazol-4-yl)propyl][1,1'-biphenyl]-3-yl]acetamide [Homo sapiens, Rattus norvegicus]; (-)-N-[6-(4-[1-hydroxy-1-(1H-imidazol-4-yl)-2-methylpropyl]phenyl)-2-pyridyl]acetamide [Homo sapiens, Rattus norvegicus]; 1-(1H-imidazol-4-yl)-1-(4'-methoxy-[1,10-biphenyl]-3-yl)-2-methyl-1-propanol [Homo sapiens, Rattus norvegicus]; 1-(1H-imidazol-4-yl)-1-(4'-methoxy[1,1'-biphenyl]-4-yl)-2-methyl-1-propanol [Homo sapiens, Rattus norvegicus]; 1-(1H-imidazol-4-yl)-2-methyl-1-[4-(2-pyridinyl)phenyl]-1-propanol [Homo sapiens, Rattus norvegicus]; 1-(4'-chloro[1,1'-biphenyl]-3-yl)-1-(1H-imidazol-4-yl)-2-methyl-1-propanol [Homo sapiens, Rattus norvegicus]; 1-(4'-chloro[1,1'-biphenyl]-4-yl)-1-(1H-imidazol-4-yl)-2-methyl-1-propanol [Homo sapiens, Rattus norvegicus]; 1-(4'-fluoro[1,1'-biphenyl]-3-yl)-1-(1H-imidazol-4-yl)-2-methyl-1-propanol [Homo sapiens, Rattus norvegicus]; 1-(4'-fluoro[1,1'-biphenyl]-4-yl)-1-(1H-imidazol-4-yl)-2-methyl-1-propanol [Homo sapiens, Rattus norvegicus]; 1-[1,1'-biphenyl]-3-yl-1-(1H-imidazol-4-yl)-2-methyl-1-propanol [Homo sapiens, Rattus norvegicus]; 1-[1,1'-biphenyl]-4-yl-1-(1H-imidazol-4-yl)-2-methyl-1-propanol [Homo sapiens, Rattus norvegicus]; 4'-[1-hydroxy-1-(1H-imidazol-4-yl)-2-methylpropyl]-N-methyl[1,1'-biphenyl]-3-carboxamide [Homo sapiens, Rattus norvegicus]; 4'-[1-hydroxy-1-(1H-imidazol-4-yl)-2-methylpropyl]-N-methyl[1,1'-biphenyl]-3-sulfonamide [Homo sapiens, Rattus norvegicus]; abiraterone acetate [Homo sapiens, Rattus norvegicus]; N-[4'-[1-hydroxy(1H-imidazol-4-yl)methyl][1,1'-biphenyl]-3-yl]acetamide [Homo sapiens, Rattus norvegicus]; N-[4'-[1-hydroxy-1-(1H-imidazol-4-yl)-2-methylpropyl][1,1'-biphenyl]-3-yl]-N'-methylurea [Homo sapiens, Rattus norvegicus]; N-[4'-[1-hydroxy-1-(1H-imidazol-4-yl)-2-methylpropyl][1,1'-biphenyl]-3-yl]acetamide [Homo sapiens, Rattus norvegicus]; N-[4'-[1-hydroxy-1-(1H-imidazol-4-yl)-2-methylpropyl][1,1'-biphenyl]-4-yl]acetamide [Homo sapiens, Rattus norvegicus]; N-[4'-[1-hydroxy-1-(1H-imidazol-4-yl)ethyl][1,1'-biphenyl]-3-yl]acetamide [Homo sapiens, Rattus norvegicus]; N-[4'-[1-hydroxy-1-(1H-imidazol-4-yl)propyl][1,1'-biphenyl]-3-yl]acetamide [Homo sapiens, Rattus norvegicus]; N-[4'-[cyclopropyl(hydroxy)-1H-imidazol-4-ylmethyl][1,1'-biphenyl]-3-yl]acetamide [Homo sapiens, Rattus norvegicus]; N-[6-(4-[1-hydroxy-1-(1H-imidazol-4-yl)-2-methylpropyl]phenyl)-2-pyridyl]acetamide [Homo sapiens, Rattus norvegicus]; YM-116 [Homo sapiens, Rattus norvegicus]
IC50: 0.0000083 mM for 1-(4'-fluoro[1,1'-biphenyl]-3-yl)-1-(1H-imidazol-4-yl)-2-methyl-1-propanol (in 75 mM phosphate buffer (pH 7.4), at 37°C) [Rattus norvegicus]; 0.00001 mM for 1-(1H-imidazol-4-yl)-1-(4'-methoxy-[1,10-biphenyl]-3-yl)-2-methyl-1-propanol (in 75 mM phosphate buffer (pH 7.4), at 37°C) [Rattus norvegicus]; 0.000014 mM for (-)-N-[4'-[1-hydroxy-1-(1H-imidazol-4-yl)-2-methylpropyl][1,1'-biphenyl]-3-yl]acetamide (in 75 mM phosphate buffer (pH 7.4), at 37°C) [Rattus norvegicus]; 0.000015 mM for 1-[1,1'-biphenyl]-3-yl-1-(1H-imidazol-4-yl)-2-methyl-1-propanol (in 75 mM phosphate buffer (pH 7.4), at 37°C) [Rattus norvegicus]; 0.000017 mM for N-[4'-[1-hydroxy-1-(1H-imidazol-4-yl)-2-methylpropyl][1,1'-biphenyl]-3-yl]acetamide (in 75 mM phosphate buffer (pH 7.4), at 37°C) [Rattus norvegicus]; 0.000018 mM for 1-[1,1'-biphenyl]-3-yl-1-(1H-imidazol-4-yl)-2-methyl-1-propanol (in 75 mM phosphate buffer (pH 7.4), at 37°C) [Homo sapiens]; 0.000019 mM for 1-(4'-fluoro[1,1'-biphenyl]-3-yl)-1-(1H-imidazol-4-yl)-2-methyl-1-propanol (in 75 mM phosphate buffer (pH 7.4), at 37°C) [Homo sapiens]; 0.000019 mM for 1-(4'-chloro[1,1'-biphenyl]-3-yl)-1-(1H-imidazol-4-yl)-2-methyl-1-propanol (in 75 mM phosphate buffer (pH 7.4), at 37°C) [Rattus norvegicus]; 0.000019 mM for (-)-N-[4'-[1-hydroxy-1-(1H-imidazol-4-yl)propyl][1,1'-biphenyl]-3-yl]acetamide (in 75 mM phosphate buffer (pH 7.4), at 37°C) [Rattus norvegicus]; 0.000021 mM for N-[4'-[1-hydroxy-1-(1H-imidazol-4-yl)-2-methylpropyl][1,1'-biphenyl]-3-yl]-N'-methylurea (in 75 mM phosphate buffer (pH 7.4), at 37°C) [Homo sapiens]; 0.000022 mM for (-)-N-[4'-[1-hydroxy-1-(1H-imidazol-4-yl)propyl][1,1'-biphenyl]-3-yl]acetamide (in 75 mM phosphate buffer (pH 7.4), at 37°C) [Homo sapiens]; 0.000024 mM for N-[4'-[1-hydroxy-1-(1H-imidazol-4-yl)-2-methylpropyl][1,1'-biphenyl]-3-yl]acetamide (in 75 mM phosphate buffer (pH 7.4), at 37°C) [Homo sapiens]; 0.000024 mM for N-[4'-[1-hydroxy-1-(1H-imidazol-4-yl)-2-methylpropyl][1,1'-biphenyl]-4-yl]acetamide (in 75 mM phosphate buffer (pH 7.4), at 37°C) [Rattus norvegicus]; 0.000024 mM for N-[4'-[1-hydroxy-1-(1H-imidazol-4-yl)-2-methylpropyl][1,1'-biphenyl]-3-yl]-N'-methylurea (in 75 mM phosphate buffer (pH 7.4), at 37°C) [Rattus norvegicus]; 0.000025 mM for N-[4'-[1-hydroxy-1-(1H-imidazol-4-yl)propyl][1,1'-biphenyl]-3-yl]acetamide (in 75 mM phosphate buffer (pH 7.4), at 37°C) [Rattus norvegicus]; 0.000026 mM for (-)-N-[4'-[1-hydroxy-1-(1H-imidazol-4-yl)-2-methylpropyl][1,1'-biphenyl]-3-yl]acetamide (in 75 mM phosphate buffer (pH 7.4), at 37°C) [Homo sapiens]; 0.000026 mM for (-)-N-[6-(4-[1-hydroxy-1-(1H-imidazol-4-yl)-2-methylpropyl]phenyl)-2-pyridyl]acetamide (in 75 mM phosphate buffer (pH 7.4), at 37°C) [Homo sapiens]; 0.000027 mM for 1-(4'-fluoro[1,1'-biphenyl]-4-yl)-1-(1H-imidazol-4-yl)-2-methyl-1-propanol (in 75 mM phosphate buffer (pH 7.4), at 37°C) [Homo sapiens]; 0.000028 mM for 1-(4'-fluoro[1,1'-biphenyl]-4-yl)-1-(1H-imidazol-4-yl)-2-methyl-1-propanol (in 75 mM phosphate buffer (pH 7.4), at 37°C) [Rattus norvegicus]; 0.000028 mM for 1-(4'-chloro[1,1'-biphenyl]-4-yl)-1-(1H-imidazol-4-yl)-2-methyl-1-propanol (in 75 mM phosphate buffer (pH 7.4), at 37°C) [Homo sapiens]; 0.000029 mM for 1-(4'-chloro[1,1'-biphenyl]-4-yl)-1-(1H-imidazol-4-yl)-2-methyl-1-propanol (in 75 mM phosphate buffer (pH 7.4), at 37°C) [Rattus norvegicus]; 0.000033 mM for 1-[1,1'-biphenyl]-4-yl-1-(1H-imidazol-4-yl)-2-methyl-1-propanol (in 75 mM phosphate buffer (pH 7.4), at 37°C) [Homo sapiens, Rattus norvegicus]; 0.000033 mM for (-)-N-[6-(4-[1-hydroxy-1-(1H-imidazol-4-yl)-2-methylpropyl]phenyl)-2-pyridyl]acetamide (in 75 mM phosphate buffer (pH 7.4), at 37°C) [Rattus norvegicus]; 0.000036 mM for N-[6-(4-[1-hydroxy-1-(1H-imidazol-4-yl)-2-methylpropyl]phenyl)-2-pyridyl]acetamide (in 75 mM phosphate buffer (pH 7.4), at 37°C) [Homo sapiens]; 0.000038 mM for N-[4'-[1-hydroxy-1-(1H-imidazol-4-yl)ethyl][1,1'-biphenyl]-3-yl]acetamide (in 75 mM phosphate buffer (pH 7.4), at 37°C) [Homo sapiens]
IC50: 0.00004 mM for N-[4'-[1-hydroxy-1-(1H-imidazol-4-yl)propyl][1,1'-biphenyl]-3-yl]acetamide (in 75 mM phosphate buffer (pH 7.4), at 37°C) [Homo sapiens]; 0.000044 mM for 4'-[1-hydroxy-1-(1H-imidazol-4-yl)-2-methylpropyl]-N-methyl[1,1'-biphenyl]-3-carboxamide (in 75 mM phosphate buffer (pH 7.4), at 37°C) [Homo sapiens]; 0.000045 mM for N-[4'-[cyclopropyl(hydroxy)-1H-imidazol-4-ylmethyl][1,1'-biphenyl]-3-yl]acetamide (in 75 mM phosphate buffer (pH 7.4), at 37°C) [Homo sapiens]; 0.000049 mM for 1-(4'-chloro[1,1'-biphenyl]-3-yl)-1-(1H-imidazol-4-yl)-2-methyl-1-propanol (in 75 mM phosphate buffer (pH 7.4), at 37°C) [Homo sapiens]; 0.000049 mM for 4'-[1-hydroxy-1-(1H-imidazol-4-yl)-2-methylpropyl]-N-methyl[1,1'-biphenyl]-3-carboxamide (in 75 mM phosphate buffer (pH 7.4), at 37°C) [Rattus norvegicus]; 0.000053 mM for N-[6-(4-[1-hydroxy-1-(1H-imidazol-4-yl)-2-methylpropyl]phenyl)-2-pyridyl]acetamide (in 75 mM phosphate buffer (pH 7.4), at 37°C) [Rattus norvegicus]; 0.000054 mM for 1-(1H-imidazol-4-yl)-1-(4'-methoxy[1,1'-biphenyl]-4-yl)-2-methyl-1-propanol (in 75 mM phosphate buffer (pH 7.4), at 37°C) [Homo sapiens]; 0.000062 mM for N-[4'-[1-hydroxy-1-(1H-imidazol-4-yl)ethyl][1,1'-biphenyl]-3-yl]acetamide (in 75 mM phosphate buffer (pH 7.4), at 37°C) [Rattus norvegicus]; 0.000071 mM for 4'-[1-hydroxy-1-(1H-imidazol-4-yl)-2-methylpropyl]-N-methyl[1,1'-biphenyl]-3-sulfonamide (in 75 mM phosphate buffer (pH 7.4), at 37°C) [Rattus norvegicus]; 0.000077 mM for N-[4'-[1-hydroxy(1H-imidazol-4-yl)methyl][1,1'-biphenyl]-3-yl]acetamide (in 75 mM phosphate buffer (pH 7.4), at 37°C) [Homo sapiens]; 0.000081 mM for N-[4'-[cyclopropyl(hydroxy)-1H-imidazol-4-ylmethyl][1,1'-biphenyl]-3-yl]acetamide (in 75 mM phosphate buffer (pH 7.4), at 37°C) [Rattus norvegicus]; 0.000092 mM for (+)-N-[6-(4-[1-hydroxy-1-(1H-imidazol-4-yl)-2-methylpropyl]phenyl)-2-pyridyl]acetamide (in 75 mM phosphate buffer (pH 7.4), at 37°C) [Homo sapiens]; 0.00012 mM for 1-(1H-imidazol-4-yl)-1-(4'-methoxy[1,1'-biphenyl]-4-yl)-2-methyl-1-propanol (in 75 mM phosphate buffer (pH 7.4), at 37°C) [Rattus norvegicus]; 0.00012 mM for N-[4'-[1-hydroxy-1-(1H-imidazol-4-yl)-2-methylpropyl][1,1'-biphenyl]-4-yl]acetamide (in 75 mM phosphate buffer (pH 7.4), at 37°C) [Homo sapiens]; 0.00013 mM for 1-(1H-imidazol-4-yl)-1-(4'-methoxy-[1,10-biphenyl]-3-yl)-2-methyl-1-propanol (in 75 mM phosphate buffer (pH 7.4), at 37°C) [Homo sapiens]; 0.00015 mM for 1-(1H-imidazol-4-yl)-2-methyl-1-[4-(2-pyridinyl)phenyl]-1-propanol (in 75 mM phosphate buffer (pH 7.4), at 37°C) [Homo sapiens]; 0.00016 mM for 4'-[1-hydroxy-1-(1H-imidazol-4-yl)-2-methylpropyl]-N-methyl[1,1'-biphenyl]-3-sulfonamide (in 75 mM phosphate buffer (pH 7.4), at 37°C) [Homo sapiens]; 0.00021 mM for 1-(1H-imidazol-4-yl)-2-methyl-1-[4-(2-pyridinyl)phenyl]-1-propanol (in 75 mM phosphate buffer (pH 7.4), at 37°C) [Rattus norvegicus]; 0.00024 mM for (+)-N-[4'-[1-hydroxy-1-(1H-imidazol-4-yl)propyl][1,1'-biphenyl]-3-yl]acetamide (in 75 mM phosphate buffer (pH 7.4), at 37°C) [Homo sapiens]; 0.00032 mM for N-[4'-[1-hydroxy(1H-imidazol-4-yl)methyl][1,1'-biphenyl]-3-yl]acetamide (in 75 mM phosphate buffer (pH 7.4), at 37°C) [Rattus norvegicus]; 0.00034 mM for (+)-N-[4'-[1-hydroxy-1-(1H-imidazol-4-yl)-2-methylpropyl][1,1'-biphenyl]-3-yl]acetamide (in 75 mM phosphate buffer (pH 7.4), at 37°C) [Homo sapiens]; 0.00045 mM for (+)-N-[4'-[1-hydroxy-1-(1H-imidazol-4-yl)propyl][1,1'-biphenyl]-3-yl]acetamide (in 75 mM phosphate buffer (pH 7.4), at 37°C) [Rattus norvegicus]; 0.00077 mM for (+)-N-[4'-[1-hydroxy-1-(1H-imidazol-4-yl)-2-methylpropyl][1,1'-biphenyl]-3-yl]acetamide (in 75 mM phosphate buffer (pH 7.4), at 37°C) [Rattus norvegicus]; 0.001 mM for (+)-N-[6-(4-[1-hydroxy-1-(1H-imidazol-4-yl)-2-methylpropyl]phenyl)-2-pyridyl]acetamide (IC50 above 0.001 mM, in 75 mM phosphate buffer (pH 7.4), at 37°C) [Rattus norvegicus]
Localisation: microsome [Homo sapiens, Rattus norvegicus]
Names used: 17,20-lyase [Homo sapiens, Rattus norvegicus]; CYP17A1 [Homo sapiens, Rattus norvegicus]

Stefanachi, A.; Favia, A.; Nicolotti, O.; Leonetti, F.; Pisani, L.; Catto, M.; Zimmer, C.; Hartmann, R.; Carotti, A. Design, synthesis, and biological evaluation of imidazolyl derivatives of 4,7-disubstituted coumarins as aromatase inhibitors selective over 17-alpha-hydroxylase/C17-20 lyase (2011), J. Med. Chem., 54, 1613-1625.
Organisms: Homo sapiens
Natural substrates and products: progesterone + reduced acceptor + O2 -> 17alpha-hydroxyprogesterone + acceptor + H2O
Inhibitors (-): 2-fluoro-4-[5-(pyridin-4-yl)-5,6,7,8-tetrahydronaphthalen-2-yl]phenol; 2-fluoro-4-[5-(pyridin-4-yl)-7,8-dihydronaphthalen-2-yl]phenol; 3-[5-(4-fluorophenyl)-2,3-dihydro-1H-inden-1-yl]pyridine; 3-[6-(4-fluorophenyl)-1H-inden-3-yl]pyridine; 4-(1H-imidazol-1-ylmethyl)-7-[(3-methylbenzyl)oxy]-2H-chromen-2-one; 4-(1H-imidazol-1-ylmethyl)-7-[[3-(trifluoromethyl)benzyl]oxy]-2Hchromen-2-one; 4-[5-(4-fluorophenyl)-2,3-dihydro-1H-inden-1-yl]pyridine; 4-[5-(pyridin-4-yl)-5,6,7,8-tetrahydronaphthalen-2-yl]benzene-1,2-diol; 4-[5-(pyridin-4-yl)-7,8-dihydronaphthalen-2-yl]benzene-1,2-diol; 4-[6-(3,4-difluorophenyl)-1,2,3,4-tetrahydronaphthalen-1-yl]pyridine; 4-[6-(3,4-difluorophenyl)-3,4-dihydronaphthalen-1-yl]pyridine; 4-[6-(4-fluorophenyl)-1,2,3,4-tetrahydronaphthalen-1-yl]pyridine; 4-[6-(4-fluorophenyl)-1H-inden-3-yl]pyridine; 4-[6-(4-fluorophenyl)-3,4-dihydronaphthalen-1-yl]pyridine; 4-[6-(4-methoxyphenyl)-1H-inden-3-yl]pyridine; 5-(4-fluorophenyl)-1-(pyridin-3-yl)-2,3-dihydro-1H-inden-1-ol; 6-(3,4-difluorophenyl)-1-(pyridin-3-yl)-1,2,3,4-tetrahydronaphthalen-1-ol; 6-(3-fluoro-4-methoxyphenyl)-1-(pyridin-3-yl)-1,2,3,4-tetrahydronaphthalen-1-ol; 7-[(3-chlorobenzyl)oxy]-4-(1H-imidazol-1-ylmethyl)-2H-chromen-2-one; 7-[(3-fluorobenzyl)oxy]-4-(1H-imidazol-1-ylmethyl)-2H-chromen-2-one
Function: physiological function (17alpha-hydroxylase/C17,20-lyase, CYP17, a P450 enzyme, is responsible for catalyzing the final step in androgen biosynthesis)
Cloning: recombinant expression in Escherichia coli
Names used: 17-alpha-hydroxylase/C17-20 lyase; CYP17

Manca, P.; Mulliri, G.; Burrai, G.P.; Pirino, S.; Mameli, O. Immunohistochemical localisation and molecular expression of the steroidogenic enzyme cytochrome p450 17alpha-hydroxylase/c(17,20)-lyase in the vestibular nuclei of adult male rats (2011), J. Neuroendocrinol., 23, 444-449.
Organisms: Rattus norvegicus, Rattus norvegicus Wistar
Protein: male [Rattus norvegicus, Rattus norvegicus Wistar]
Function: physiological function (the cytochrome P450 17alpha-hydroxylase/C(17,20)-lyase plays a pivotal role in the synthesis of dehydroepiandrosterone from pregnenolone and progesterone) [Rattus norvegicus]
Localisation: microsome [Rattus norvegicus]
Source tissue: brain [Rattus norvegicus]; cerebellum [Rattus norvegicus]; hippocampus [Rattus norvegicus]; hypothalamus [Rattus norvegicus]; Leydig cell [Rattus norvegicus]; mesencephalon [Rattus norvegicus]; immunohistochemical localisation and molecular expression of P450C17 in the superior, lateral, medial and inferior vestibular nuclei [Rattus norvegicus]; spinal cord [Rattus norvegicus]; testis [Rattus norvegicus]
Names used: cytochrome p450 17alpha-hydroxylase/C(17,20)-lyase [Rattus norvegicus]; P450c17 [Rattus norvegicus]

Swart, A.C.; Storbeck, K.H.; Swart, P. A single amino acid residue, Ala 105, confers 16alpha-hydroxylase activity to human cytochrome P450 17alpha-hydroxylase/17,20 lyase (2010), J. Steroid Biochem. Mol. Biol., 119, 112-120.
Organisms: Capra hircus, Capra hircus South African angora, Homo sapiens, Papio ursinus, Sus scrofa
Protein: CYP17 (A5HEW0) [Capra hircus, Capra hircus South African angora]; CYP17A1 (P05093) [Homo sapiens]; CYP17A1 (Q9GLD2) [Papio ursinus]; CYP17A1 (P19100) [Sus scrofa]
Function: CYP17 also exhibits 16alpha-hydroxylase activity towards progesterone in some species, with only human and chimp CYP17 catalysing the biosynthesis of substantial amounts of 16-hydroxy-progesterone. Residue 105 is responsible for the activity, homology modelling, overview [Homo sapiens, Papio ursinus, Sus scrofa, Capra hircus]
Variants: A105L (site-directed mutagenesis, the single point mutation is sufficient to strongly reduce the 16-hydroxylase activity of the enzyme) [Homo sapiens]; L105A (site-directed mutagenesis, the single point mutation is sufficient to confer 16-hydroxylase activity to the enzyme. It also reduced the rate of progesterone conversion) [Papio ursinus, Sus scrofa, Capra hircus]
Names used: cytochrome P450 17alpha-hydroxylase/17,20 lyase [Homo sapiens, Papio ursinus, Sus scrofa, Capra hircus]

Akhtar, M.; Wright, J.N.; Lee-Robichaud, P. A review of mechanistic studies on aromatase (CYP19) and 17alpha-hydroxylase-17,20-lyase (CYP17) (2010), J. Steroid Biochem. Mol. Biol., 125, 2-12.
Organisms: Homo sapiens
Natural substrates and products: cytochrome P-450 17alpha-hydroxylase-17,20-lyase, CYP17, is a multifunctional enzyme. CYP17 catalyzes at the same active site not only the hydroxylation process but also an acyl-carbon bond cleavage reaction which involves the nucleophilic attack of the ferric-peroxyanion, Fe(III)-O-O-, on the acyl-carbon to furnish a tetrahedral intermediate which fragments, leading to acyl-carbon cleavage; pregnenolone + AH2 + O2 -> 17alpha-hydroxypregnenolone + A + H2O; progesterone + AH2 + O2 -> 17alpha-hydroxyprogesterone + A + H2O
Substrates and products: for the formation of the 16,17-ene steroid, the Fe(III)-O-O- species is trapped by the progestogen, prior to hydroxylation, and the resulting peroxy adduct decomposes to generate a C-17 radical, which is neutralized by a disproportionation reaction involving the loss of C-16-hydrogen atom, mechanism of the acyl-carbon bond cleavage reactions catalysed by CYP17, pathways for the formation of three cleavage products from peroxy adducts, overview
Activators (+): cytochrome b5 (expression of cytochrome b5 in the zona reticularis, at the onset of adrenarche, increases along with the acyl-carbon bond cleavage activity of CYP17, cytochrome plays a regulatory role for CYP17 activity)
Inhibitors (-): 19-azido-androstenedione; 19-thiomethyl-androstenedione
Function: in the case of CYP17 the attack of Fe(III)-O-O(-) on the target carbon is promoted by cytochrome b5, which acts as a conformational regulator of CYP17. It is this regulation of CYP17 that provides a safety mechanism which ensures that during corticoid biosynthesis, which involves 17alpha-hydroxylation by CYP17, androgen formation is avoided
Source tissue: zona reticularis (a adrenal cortex tissue layer that excretes androgens)
Variants: R347A (site-directed mutagenesis, the mutant shows abolished activation by cytochrome b5 for the hydroxylase activity and overall highly reduced lyase activityindependently of cytochrome b5); R347H (site-directed mutagenesis, the mutant shows abolished activation by cytochrome b5 for the hydroxylase activity and overall highly reduced lyase activityindependently of cytochrome b5); R358A (site-directed mutagenesis, the mutant shows abolished activation by cytochrome b5 for the hydroxylase activity and overall highly reduced lyase activityindependently of cytochrome b5); R358Q (site-directed mutagenesis, the mutant shows abolished activation by cytochrome b5 for the hydroxylase activity and overall highly reduced lyase activityindependently of cytochrome b5); R449A (site-directed mutagenesis, the mutant shows abolished activation by cytochrome b5 for the hydroxylase activity and overall highly reduced lyase activityindependently of cytochrome b5)
Names used: 17alpha-hydroxylase-17,20-lyase; CYP17